MNXR103582: RE1938

Reaction: all-trans-retinol (MNXM1363773) + H(+) (MNXM1) + O2 (MNXM735438) + NADPH (MNXM738702) = 4-hydroxyvitamin A1 (MNXM164305) + NADP(+) (MNXM5) + H2O (WATER)
Mass and charge balanced.

The same reaction in each source database:
- BiGG RE1938C (RE1938): H2O H2O + Nicotinamide adenine dinucleotide phosphate + 4-hydroxyvitamin A1 = H+ + Nicotinamide adenine dinucleotide phosphate - reduced + O2 O2 + All-trans-Retinol
- BiGG RE1938R (RE1938): H2O H2O + Nicotinamide adenine dinucleotide phosphate + 4-hydroxyvitamin A1 = H+ + Nicotinamide adenine dinucleotide phosphate - reduced + O2 O2 + All-trans-Retinol
- VMH RE1938C: O2 + h + Nicotinamide adenine dinucleotide phosphate - reduced + retinol => Water + Nicotinamide adenine dinucleotide phosphate + 4-hydroxyvitamin A1
- VMH RE1938R: O2 + h + Nicotinamide adenine dinucleotide phosphate - reduced + retinol => Water + Nicotinamide adenine dinucleotide phosphate + 4-hydroxyvitamin A1
